putative polymerase
KEGG ortholog K13662
Symbol: gumE
